Organism: Homo sapiens
Assembly: Heterodecamer

Components:
1. VCP (Transitional endoplasmic reticulum ATPase, UniProt P55072), 6 copies
2. DERL2 (Derlin-2, UniProt Q9GZP9), 4 copies

EC: 3.6.4.6
Rhea reactions: RHEA:13065
Evidence: biological system reconstruction evidence based on paralogy evidence used in manual assertion (ECO:0005546)
References: PMID 16449189, PMID 16186509, PMID 28819009, PMID 18208387, PMID 21914798

Complex: VCP-DERL2 AAA ATPase complex
Complex Portal accession: CPX-8782
Also called: VCP-Derlin2 complex

A type II AAA ATPase that is involved in the dislocation/extraction step of its substrate proteins from cellular structures or multiprotein complexes into the cytosol where they are largely degraded by the proteasome. Part of the endoplasmic reticulum-associated degradation (ERAD) for misfolded lumenal proteins A transmembrane channel formed by DERL2 provides a pathway for large ERAD substrates to exit the endoplasmic reticulum membrane driven by coordinated movement in both DERL2 and VCP.

Properties: MW =0.72MDa VCP has two AAA domains, D1 and D2 that form two stacked hexameric rings with a central channel. Substrate proteins are unfolded, or stripped from partners or membranes, by inserting them into the D1 pore and threading them through the central channel followed by ejection from the D2 pore. The active hexamer is in a stair-case configuration that enables threading to be driven by a hand-over-hand mechanism in which ATP hydrolysis in the subunit at the bottom of the VCP spiral triggers the detachment of this subunit from the spiral and induces its reattachment to the substrate peptide at the top.

Gene Ontology: endoplasmic reticulum membrane (GO:0005789); ubiquitin-dependent protein catabolic process (GO:0006511); ATP binding (GO:0005524); ATPase activity (GO:0016887); ATPase complex (GO:1904949)